MNXR169002: caffeine dehydrogenase

Reaction: a ubiquinone (MNXM1088977) + caffeine (MNXM680) + H2O (WATER) = a ubiquinol (MNXM1088978) + 1,3,7-trimethylurate (MNXM1368925)
Not balanced or not checked.
Compounds:
- a ubiquinone (MNXM1088977; rheaP:9565)
- caffeine (MNXM680; chebi:27732), C8H10N4O2, charge 0, SMILES CN1C=NC2=C1C(=O)N(C)C(=O)N2C
- H2O (WATER; mnx:WATER), H2O, charge 0, SMILES [H]O[H]
- a ubiquinol (MNXM1088978; rheaP:9566)
- 1,3,7-trimethylurate (MNXM1368925; chebi:691622), C8H10N4O3, charge 0, SMILES CN1C(=O)C2=C(NC(=O)N2C)N(C)C1=O
EC numbers: 1.17.5.2 (caffeine dehydrogenase)

The same reaction in each source database:
- Rhea 47148: caffeine + a ubiquinone + H2O = 1,3,7-trimethylurate + a ubiquinol
